Nat3 (MGI:MGI:102537)
Organism: Mus musculus
Type: Gene Ontology causal activity model

Annotated activities:
- Nat3 has L-amino acid transmembrane transporter activity [PMID 12537539]
- Nat3 acts causally upstream of or within L-amino acid transport [PMID 12537539]
Other statements:
- Nat3 (located in plasma membrane) [PMID 12537539]